Pathogenesis of Hepatocellular Carcinoma
Molecular pathogenesis of hepatocellular carcinoma and impact of therapeutic advances. Renumathy Dhanasekaran, et al. F1000Res. 2016;5:F1000 Faculty Rev-879. PMC4870992, F2

Chronic exposure of the liver to injury from viral hepatitis, alcohol abuse or NASH causes repeated hepatocyte damage and sets up a vicious cycle of cell death and regeneration which eventually results in cirrhosis. The resultant genomic instability leads to initiation of HCC. Step wise accumulation of multiple genetic events including gene rearrangements, somatic mutations, copy number alterations, epigenetic changes and growth factor pathway alterations eventually lead to tumor progression and metastases. Abbreviations: Hep B, hepatitis B; Hep C, hepatitis C; HCC, hepatocellular carcinoma; NASH, non-alcoholic steatohepatitis.

Automatic matches of the figure's words to Homo sapiens gene names (unchecked): TERT, MYC, NDUFA13
